Organism: Salmonella gallinarum (strain 287/91 / NCTC 13346)

Sub-pathway: ppGpp from GTP
Step 2 of 2: Guanosine-5'-triphosphate,3'-diphosphate pyrophosphatase, gene gppA (SG3529), UniProt B5RFS4, EC 3.6.1.40
  guanosine 3'-diphosphate 5'-triphosphate + H2O = guanosine 3',5'-bis(diphosphate) + phosphate + H(+) [RHEA:13073]
  Evidence for the pathway: by sequence model

Pathway: ppGpp biosynthesis (purine metabolism) in Salmonella gallinarum (strain 287/91 / NCTC 13346).
